TCEB3: innate immunity interactions
Curated in InnateDB. Organism: Homo sapiens.

- TCEB3 physically interacts with RAP1A (physical interaction). antibody array, umbilical vein endothelial cell line, PMID 15207703